L-leucine(out) + L-aspartate(in) = L-leucine(in) + L-aspartate(out)
Rhea reaction RHEA:76319

Left side:
- L-leucine [L-leucine zwitterion] (outside): CHEBI:57427; formula C6H13NO2, charge 0; SMILES CC(C)C[C@H]([NH3+])C(=O)[O-]
- L-aspartate [L-aspartate(1−)] (inside): CHEBI:29991; formula C4H6NO4, charge -1; SMILES [NH3+][C@@H](CC(=O)[O-])C(=O)[O-]
Right side:
- L-leucine [L-leucine zwitterion] (inside): CHEBI:57427; formula C6H13NO2, charge 0; SMILES CC(C)C[C@H]([NH3+])C(=O)[O-]
- L-aspartate [L-aspartate(1−)] (outside): CHEBI:29991; formula C4H6NO4, charge -1; SMILES [NH3+][C@@H](CC(=O)[O-])C(=O)[O-]
Reaction SMILES (left to right): CC(C)C[C@H]([NH3+])C(=O)[O-].[NH3+][C@@H](CC(=O)[O-])C(=O)[O-]>>CC(C)C[C@H]([NH3+])C(=O)[O-].[NH3+][C@@H](CC(=O)[O-])C(=O)[O-]
Status: approved, transport across a membrane, chemically balanced.

Enzymes curated in Swiss-Prot (3 proteins, 3 organisms):
- Mus musculus (Mouse): Slc7a13, Solute carrier family 7 member 13 (Q91WN3; experimental; PMID:26739563)
- Homo sapiens (Human): SLC7A13, Solute carrier family 7 member 13 (Q8TCU3; by similarity)
- Rattus norvegicus (Rat): Slc7a13, Solute carrier family 7 member 13 (Q5RKI7; by similarity)

Literature: PMID:26739563
